Ortholog: phosphatidylinositol N-acetylglucosaminyltransferase subunit A
KEGG ortholog K03857
Symbol: PIGA, GPI3
EC: 2.4.1.198

[Reactions catalysed]
* UDP-N-acetyl-D-glucosamine + 1-Phosphatidyl-D-myo-inositol <=> UDP + G00143 (R05916)

[Pathways]
* Glycosylphosphatidylinositol (GPI)-anchor biosynthesis (map00563)
* Metabolic pathways (map01100)

[Modules]
* GPI-anchor biosynthesis, core oligosaccharide (M00065)

[Diseases]
* Paroxysmal nocturnal hemoglobinuria (H01053)
* Multiple congenital anomalies-hypotonia-seizures syndrome (H01486)
* Inherited glycosylphosphatidylinositol deficiencies (H01489)
* Neurodevelopmental disorder with epilepsy and hemochromatosis (H02970)

[Functional classification]
* KEGG Orthology (KO) > Brite Hierarchies > Protein families: metabolism > Glycosyltransferases
* Enzymes > 2. Transferases > 2.4  Glycosyltransferases > 2.4.1  Hexosyltransferases > 2.4.1.198  phosphatidylinositol N-acetylglucosaminyltransferase
* Glycosyltransferases > GPI-anchor biosynthesis > Core oligosaccharide
* Glycosyltransferase reactions [br08203.html] > N-Acetylglucosaminyltransferase reactions

[Genes in model organisms]
* Homo sapiens (human): PIGA
* Mus musculus (house mouse): Piga
* Drosophila melanogaster (fruit fly): PIG-A
* Caenorhabditis elegans (nematode): piga-1
* Saccharomyces cerevisiae (budding yeast): SPT14
* Arabidopsis thaliana (thale cress): SETH2
* Rattus norvegicus (rat): Piga
* Danio rerio (zebrafish): piga
* Schizosaccharomyces pombe (fission yeast): gpi3
* Oryza sativa japonica (Japanese rice): 9268920

[Cross-references]
* GO: 0017176
* CAZy: GT4

[References]
* Miyata T et al. The cloning of PIG-A, a component in the early step of GPI-anchor biosynthesis. Science 259:1318-20 (1993) PMID:7680492
